Organism: Hydrogenobaculum sp. (strain Y04AAS1)

Sub-pathway: chorismate from D-erythrose 4-phosphate and phosphoenolpyruvate
Step 3 of 7: 3-dehydroquinate dehydratase, gene aroD (HY04AAS1_0220), UniProt B4U701, EC 4.2.1.10
  3-dehydroquinate = 3-dehydroshikimate + H2O [RHEA:21096]
  Function: Involved in the third step of the chorismate pathway, which leads to the biosynthesis of aromatic amino acids. Catalyzes the cis-dehydration of 3-dehydroquinate (DHQ) and introduces the first double bond of the aromatic ring to yield 3-dehydroshikimate.
  Evidence for the pathway: by sequence model

Pathway: chorismate biosynthesis (metabolic intermediate biosynthesis) in Hydrogenobaculum sp. (strain Y04AAS1).
